Iron uptake and metabolism in Escherichia coli BL21(DE3)
Subsystem of iEC1356_Bl21DE3, a genome-scale metabolic model of Escherichia coli BL21(DE3). It holds 1 reaction and 3 genes.
The model file names no subsystems; reactions are grouped by the subsystem or pathway that their identifiers have in BiGG, VMH, KEGG or MetaCyc, so a group may be only a fragment of its pathway.

- 2 Flavodoxin semi oxidized + NADPH => 2 Flavodoxin reduced + H+ + NADP+ in the cytosol. Flavodoxin reductase (NADPH), encoded by (ECD_RS03290 and ECD_RS19970) or (ECD_RS14260 and ECD_RS19970). MetaNetX MNXR99599.